MNXR154893: BIOMASS WT lumped

Reaction: 0.0209808370736605 a tRNACys (MNXM162355) [side 1] + 0.423632460532057 a tRNAAla (MNXM89576) [side 1] + 0.489884461815628 a tRNAGly (MNXM90340) [side 1] + 0.197581628673794 tRNAAsn (MNXM90665) [side 1] + 0.149974972042654 a tRNAPro (MNXM90667) [side 1] + 0.0762944062187949 a tRNATyr (MNXM90668) [side 1] + 0.0918089359638714 a tRNAArg (MNXM90751) [side 1] + 0.218521086057564 tRNAasp (MNXM90752) [side 1] + 0.114289649962229 a tRNAPhe (MNXM90753) [side 1] + 0.0153399263561257 a tRNATrp (MNXM90755) [side 1] + 0.0602470691980932 a tRNAHis (MNXM90878) [side 1] + 0.265788828846867 a tRNAIle (MNXM90879) [side 1] + 0.296137663627832 a tRNALeu (MNXM90880) [side 1] + 0.233693369812558 a tRNALys (MNXM90881) [side 1] + 0.0760398364143866 elongator tRNAMet (MNXM90882) [side 1] + 0.217278545237938 a tRNAThr (MNXM90883) [side 1] + 0.286922001834538 a tRNAVal (MNXM90885) [side 1] + 0.362953770782288 a tRNAglu (MNXM90886) [side 1] + 0.255601998781001 a tRNAser (MNXM91028) [side 1] = BIOMASS [side 1] + 0.00262322198280426 1,2-diacyl-3-O-(beta-D-glucopyranosyl-(1->6)-O-beta-D-glucopyranosyl)-sn-glycerol (MNXM1091754) [side 1] + 0.00114134054982119 Lipoteichoic acid (MNXM1092216) [side 2] + 0.00874624310832839 Peptidoglycan bound wall teichoic acid (MNXM1092476) [side 2] + 0.00831380373939899 Peptidoglycan bound wall teichoic acid (alanine charged) (MNXM1092479) [side 2] + 0.00762327685818712 Peptidoglycan bound wall teichoic acid (N-acetyl-glucosamine charged) (MNXM1092480) [side 2] + 0.00286984353246381 Cardiolipin (MRSA) (MNXM1092718) [side 1] + 0.0109370901007626 1,2-diacyl-sn-glycerol 3-phosphate (MRSA) (MNXM1092762) [side 1] + 0.0212090493892501 L-1-phosphatidyl-sn-glycerol (MRSA) (MNXM1093948) [side 1] + 0.00236326444528039 2-O-D-alanyl-1-O-phosphatidylglycerolysine (MNXM1093952) [side 1] + 7.73333333333333e-08 UDP-N-acetyl-alpha-D-muramoyl-L-alanyl-gamma-D-glutamyl-L-lysine (MNXM1094340) [side 1] + 1.3655e-05 UDP-N-acetyl-alpha-D-muramoyl-L-alanyl-gamma-D-glutamyl-L-lysyl-D-alanyl-D-alanine (MNXM1094341) [side 1] + 1.83333333333333e-07 NADH (MNXM10) [side 1] + 1.23583333333333e-05 UDP-N-acetyl-alpha-D-mannosamine (MNXM1101258) [side 1] + 1e-06 GMP (MNXM1101285) [side 1] + 0.118289050266337 UTP (MNXM1101474) [side 1] + 0.00082713918858427 IMP (MNXM1101868) [side 1] + 0.000930858135601723 UDP (MNXM1102128) [side 1] + 0.000832021974702629 CDP (MNXM1102191) [side 1] + 0.000223 (6R)-10-formyltetrahydrofolate (MNXM1102376) [side 1] + 0.000140997483565739 GDP (MNXM1103285) [side 1] + 0.000600864756467935 CMP (MNXM1103302) [side 1] + 4.07473333333333e-05 5-amino-1-(5-phospho-beta-D-ribosyl)imidazole-4-carboxamide (MNXM1103365) [side 1] + 0.0717413508690766 GTP (MNXM1103553) [side 1] + 0.066756388073929 CTP (MNXM1103718) [side 1] + 0.000251158 acetyl-CoA (MNXM1104266) [side 1] + 0.000192739333333333 5-phospho-alpha-D-ribose 1-diphosphate (MNXM1104453) [side 1] + 1.01913333333333e-05 N(1)-(5-phospho-beta-D-ribosyl)glycinamide (MNXM1104522) [side 1] + 0.000386460666666667 UDP-N-acetyl-alpha-D-glucosamine (MNXM1104529) [side 1] + 0.000118894666666667 ADP-beta-D-ribose (MNXM1104545) [side 1] + 1.22133333333333e-06 (2S)-2-[5-amino-1-(5-phospho-beta-D-ribosyl)imidazole-4-carboxamido]succinate (MNXM1104647) [side 1] + 5.23233333333333e-06 succinyl-CoA (MNXM1104774) [side 1] + 0.00249409889766259 UMP (MNXM1104823) [side 1] + 4.28646666666667e-05 5-amino-1-(5-phospho-beta-D-ribosyl)imidazole (MNXM1105983) [side 1] + 0.000143479333333333 malonyl-CoA (MNXM1106093) [side 1] + 0.000181107333333333 UDP-N-acetyl-alpha-D-muramate (MNXM1107410) [side 1] + 2.5e-05 [2Fe-2S](2+) (MNXM1107419) [side 1] + 0.000223 Fe(II)-heme o (MNXM1107744) [side 1] + 0.0107578645424233 beta-D-fructose 6-phosphate (MNXM1107898) [side 1] + 0.03327 putrescine (MNXM118) [side 1] + 0.00493631043718319 menaquinone-7 (MNXM12236) [side 1] + 0.000223 (6S)-5-methyl-5,6,7,8-tetrahydrofolate (MNXM1363963) [side 1] + 2.39666666666667e-07 5-phospho-beta-D-ribosylamine (MNXM1363982) [side 1] + 0.000177274 UDP-alpha-D-glucose (MNXM1364019) [side 1] + 0.00656510781868268 D-glucose 6-phosphate (MNXM1364111) [side 1] + 1.53733333333333e-05 FMN (MNXM1364147) [side 1] + 4.36053333333333e-05 FAD (MNXM1364149) [side 1] + 0.00302503809888867 beta-D-fructose 1,6-bisphosphate (MNXM1364229) [side 1] + 0.006388 Fe(2+) (MNXM1370983) [side 1] + 0.007428 Fe(3+) (MNXM1370984) [side 1] + 3e-06 Lipoate (protein bound) (MNXM147499) [side 1] + 8.7751e-05 dTDP (MNXM152) [side 1] + 7.46e-07 dIMP (MNXM1922) [side 1] + 4.23666666666667e-06 dIDP (MNXM2174) [side 1] + 0.000658 Mn(2+) (MNXM2255) [side 1] + 0.000223 heme b (MNXM249) [side 1] + 0.000223 thiamine diphosphate (MNXM256) [side 1] + 1.9085e-05 D-erythrose 4-phosphate (MNXM258) [side 1] + 1.673e-06 dCMP (MNXM266) [side 1] + 0.000223 riboflavin (MNXM270) [side 1] + 1.9895 Na(+) (MNXM27) [side 1] + 0.0322157042402594 dATP (MNXM286) [side 1] + 2e-06 biotin (MNXM304) [side 1] + 0.000223 chorismate (MNXM337) [side 1] + 0.0149650961239284 dGTP (MNXM344) [side 1] + 0.0172721560415041 dCTP (MNXM360) [side 1] + 0.0342907422630927 dTTP (MNXM394) [side 1] + 0.145790969008564 ATP (MNXM3) [side 1] + 0.00326733653519446 ADP (MNXM40333) [side 1] + 1.35283333333333e-05 dCDP (MNXM411) [side 1] + 4.61533333333333e-06 dAMP (MNXM432) [side 1] + 0.000109048 dGDP (MNXM436) [side 1] + 0.000204374 D-sedoheptulose 1,7-bisphosphate (MNXM507505) [side 1] + 0.004126 sulfate (MNXM58) [side 1] + 3.29583333333333e-05 NADP(+) (MNXM5) [side 1] + 0.008253 Mg(2+) (MNXM653) [side 1] + 7e-06 molybdate (MNXM726092) [side 1] + 0.000221609784860776 CoA (MNXM727276) [side 1] + 1.6527e-05 4a,5-dihydroriboflavin (MNXM727501) [side 1] + 0.000911653304681671 AMP (MNXM728294) [side 1] + 0.000324 Zn(2+) (MNXM729215) [side 1] + 0.012379 NH4(+) (MNXM729302) [side 1] + 0.0209808370736605 L-Cysteinyl-tRNA(Cys) (MNXM729658) [side 1] + 0.000223 thiamine (MNXM730135) [side 1] + 0.218521086057564 L-Aspartyl-tRNA(Asp) (MNXM730163) [side 1] + 0.236004222544405 L-Glutamyl-tRNA(Glu) (MNXM731032) [side 1] + 0.000248 [4Fe-4S](2+) cluster (MNXM732007) [side 1] + 1.07153333333333e-05 UDP-N-acetyl-alpha-D-muramoyl-L-alanine (MNXM732162) [side 1] + 0.149974972042654 L-Prolyl-tRNA(Pro) (MNXM732982) [side 1] + 0.000231240333333333 Undecaprenyl phosphate (MNXM733031) [side 1] + 4.1923e-05 D-sedoheptulose 7-phosphate (MNXM733314) [side 1] + 1.20343333333333e-05 dADP (MNXM735047) [side 1] + 0.004952 chloride (MNXM735978) [side 1] + 1e-06 dGMP (MNXM736654) [side 1] + 4.0375e-05 NADPH (MNXM738702) [side 1] + 0.296137663627832 L-Leucyl-tRNA(Leu) (MNXM739505) [side 1] + 0.000440383666666667 CDP-glycerol (MNXM740148) [side 1] + 0.197581628673794 L-Asparaginyl-tRNA(Asn) (MNXM741177) [side 1] + 0.489884461815628 Glycyl-tRNA(Gly) (MNXM741182) [side 1] + 0.114289649962229 L-Phenylalanyl-tRNA(Phe) (MNXM741195) [side 1] + 0.0153399263561257 L-Tryptophanyl-tRNA(Trp) (MNXM741200) [side 1] + 0.126949548237883 L-Glutaminyl-tRNA(Gln) (MNXM741205) [side 1] + 0.423632460532057 L-Alanyl-tRNA(Ala) (MNXM741209) [side 1] + 0.0762944062187949 L-Tyrosyl-tRNA(Tyr) (MNXM741214) [side 1] + 0.0602470691980932 L-Histidyl-tRNA(His) (MNXM741219) [side 1] + 0.265788828846867 L-Isoleucyl-tRNA(Ile) (MNXM741224) [side 1] + 0.0918089359638714 L-Arginyl-tRNA(Arg) (MNXM741229) [side 1] + 0.217278545237938 L-Threonyl-tRNA(Thr) (MNXM741234) [side 1] + 0.233693369812558 L-Lysine-tRNA (Lys) (MNXM741241) [side 1] + 0.286922001834538 L-Valyl-tRNA(Val) (MNXM741266) [side 1] + 0.0760398364143866 L-Methionyl-tRNA (Met) (MNXM741322) [side 1] + 0.255601998781001 L-Seryl-tRNA(Ser) (MNXM741350) [side 1] + 6.32866666666667e-06 UDP-N-acetyl-alpha-D-muramoyl-L-alanyl-D-glutamate (MNXM741611) [side 1] + 1.09973333333333e-05 NAD(+) (MNXM8) [side 1] + 0.18569 K(+) (MNXM95) [side 1]
Not balanced or not checked. Transport between compartments.
Compounds:
- a tRNACys (MNXM162355; metacycM:CYS-tRNAs), C28H34N11O21P3*, charge -3, SMILES [*]OP(=O)([O-])OC[C@H]1O[C@@H](N2C=CC(N)=NC2=O)[C@H](O)[C@@H]1OP(=O)([O-])OC[C@H]1O[C@@H](N2C=CC(N)=NC2=O)[C@H](O)[C@@H]1OP(=O)([O-])OC[C@H]1O[C@@H](N2C=NC3=C(N)N=CN=C32)[C@H](O)[C@@H]1O
- a tRNAAla (MNXM89576; metacycM:ALA-tRNAs), C28H34N11O21P3*, charge -3, SMILES [*]OP(=O)([O-])OC[C@H]1O[C@@H](N2C=CC(N)=NC2=O)[C@H](O)[C@@H]1OP(=O)([O-])OC[C@H]1O[C@@H](N2C=CC(N)=NC2=O)[C@H](O)[C@@H]1OP(=O)([O-])OC[C@H]1O[C@@H](N2C=NC3=C(N)N=CN=C32)[C@H](O)[C@@H]1O
- a tRNAGly (MNXM90340; metacycM:GLY-tRNAs), C28H34N11O21P3*, charge -3, SMILES [*]OP(=O)([O-])OC[C@H]1O[C@@H](N2C=CC(N)=NC2=O)[C@H](O)[C@@H]1OP(=O)([O-])OC[C@H]1O[C@@H](N2C=CC(N)=NC2=O)[C@H](O)[C@@H]1OP(=O)([O-])OC[C@H]1O[C@@H](N2C=NC3=C(N)N=CN=C32)[C@H](O)[C@@H]1O
- tRNAAsn (MNXM90665; metacycM:ASN-tRNAs), C28H34N11O21P3*, charge -3, SMILES [*]OP(=O)([O-])OC[C@H]1O[C@@H](N2C=CC(N)=NC2=O)[C@H](O)[C@@H]1OP(=O)([O-])OC[C@H]1O[C@@H](N2C=CC(N)=NC2=O)[C@H](O)[C@@H]1OP(=O)([O-])OC[C@H]1O[C@@H](N2C=NC3=C(N)N=CN=C32)[C@H](O)[C@@H]1O
- a tRNAPro (MNXM90667; metacycM:PRO-tRNAs), C28H34N11O21P3*, charge -3, SMILES [*]OP(=O)([O-])OC[C@H]1O[C@@H](N2C=CC(N)=NC2=O)[C@H](O)[C@@H]1OP(=O)([O-])OC[C@H]1O[C@@H](N2C=CC(N)=NC2=O)[C@H](O)[C@@H]1OP(=O)([O-])OC[C@H]1O[C@@H](N2C=NC3=C(N)N=CN=C32)[C@H](O)[C@@H]1O
- a tRNATyr (MNXM90668; metacycM:TYR-tRNAs), C28H34N11O21P3*, charge -3, SMILES [*]OP(=O)([O-])OC[C@H]1O[C@@H](N2C=CC(N)=NC2=O)[C@H](O)[C@@H]1OP(=O)([O-])OC[C@H]1O[C@@H](N2C=CC(N)=NC2=O)[C@H](O)[C@@H]1OP(=O)([O-])OC[C@H]1O[C@@H](N2C=NC3=C(N)N=CN=C32)[C@H](O)[C@@H]1O
- a tRNAArg (MNXM90751; metacycM:ARG-tRNAs), C28H34N11O21P3*, charge -3, SMILES [*]OP(=O)([O-])OC[C@H]1O[C@@H](N2C=CC(N)=NC2=O)[C@H](O)[C@@H]1OP(=O)([O-])OC[C@H]1O[C@@H](N2C=CC(N)=NC2=O)[C@H](O)[C@@H]1OP(=O)([O-])OC[C@H]1O[C@@H](N2C=NC3=C(N)N=CN=C32)[C@H](O)[C@@H]1O
- tRNAasp (MNXM90752; metacycM:ASP-tRNAs), C28H34N11O21P3*, charge -3, SMILES [*]OP(=O)([O-])OC[C@H]1O[C@@H](N2C=CC(N)=NC2=O)[C@H](O)[C@@H]1OP(=O)([O-])OC[C@H]1O[C@@H](N2C=CC(N)=NC2=O)[C@H](O)[C@@H]1OP(=O)([O-])OC[C@H]1O[C@@H](N2C=NC3=C(N)N=CN=C32)[C@H](O)[C@@H]1O
- a tRNAPhe (MNXM90753; metacycM:PHE-tRNAs), C28H34N11O21P3*, charge -3, SMILES [*]OP(=O)([O-])OC[C@H]1O[C@@H](N2C=CC(N)=NC2=O)[C@H](O)[C@@H]1OP(=O)([O-])OC[C@H]1O[C@@H](N2C=CC(N)=NC2=O)[C@H](O)[C@@H]1OP(=O)([O-])OC[C@H]1O[C@@H](N2C=NC3=C(N)N=CN=C32)[C@H](O)[C@@H]1O
- a tRNATrp (MNXM90755; metacycM:TRP-tRNAs), C28H34N11O21P3*, charge -3, SMILES [*]OP(=O)([O-])OC[C@H]1O[C@@H](N2C=CC(N)=NC2=O)[C@H](O)[C@@H]1OP(=O)([O-])OC[C@H]1O[C@@H](N2C=CC(N)=NC2=O)[C@H](O)[C@@H]1OP(=O)([O-])OC[C@H]1O[C@@H](N2C=NC3=C(N)N=CN=C32)[C@H](O)[C@@H]1O
- a tRNAHis (MNXM90878; metacycM:HIS-tRNAs), C28H34N11O21P3*, charge -3, SMILES [*]OP(=O)([O-])OC[C@H]1O[C@@H](N2C=CC(N)=NC2=O)[C@H](O)[C@@H]1OP(=O)([O-])OC[C@H]1O[C@@H](N2C=CC(N)=NC2=O)[C@H](O)[C@@H]1OP(=O)([O-])OC[C@H]1O[C@@H](N2C=NC3=C(N)N=CN=C32)[C@H](O)[C@@H]1O
- a tRNAIle (MNXM90879; metacycM:ILE-tRNAs), C28H34N11O21P3*, charge -3, SMILES [*]OP(=O)([O-])OC[C@H]1O[C@@H](N2C=CC(N)=NC2=O)[C@H](O)[C@@H]1OP(=O)([O-])OC[C@H]1O[C@@H](N2C=CC(N)=NC2=O)[C@H](O)[C@@H]1OP(=O)([O-])OC[C@H]1O[C@@H](N2C=NC3=C(N)N=CN=C32)[C@H](O)[C@@H]1O
- a tRNALeu (MNXM90880; metacycM:LEU-tRNAs), C28H34N11O21P3*, charge -3, SMILES [*]OP(=O)([O-])OC[C@H]1O[C@@H](N2C=CC(N)=NC2=O)[C@H](O)[C@@H]1OP(=O)([O-])OC[C@H]1O[C@@H](N2C=CC(N)=NC2=O)[C@H](O)[C@@H]1OP(=O)([O-])OC[C@H]1O[C@@H](N2C=NC3=C(N)N=CN=C32)[C@H](O)[C@@H]1O
- a tRNALys (MNXM90881; metacycM:LYS-tRNAs), C28H34N11O21P3*, charge -3, SMILES [*]OP(=O)([O-])OC[C@H]1O[C@@H](N2C=CC(N)=NC2=O)[C@H](O)[C@@H]1OP(=O)([O-])OC[C@H]1O[C@@H](N2C=CC(N)=NC2=O)[C@H](O)[C@@H]1OP(=O)([O-])OC[C@H]1O[C@@H](N2C=NC3=C(N)N=CN=C32)[C@H](O)[C@@H]1O
- elongator tRNAMet (MNXM90882; metacycM:Elongation-tRNAMet), C28H34N11O21P3*, charge -3, SMILES [*]OP(=O)([O-])OC[C@H]1O[C@@H](N2C=CC(N)=NC2=O)[C@H](O)[C@@H]1OP(=O)([O-])OC[C@H]1O[C@@H](N2C=CC(N)=NC2=O)[C@H](O)[C@@H]1OP(=O)([O-])OC[C@H]1O[C@@H](N2C=NC3=C(N)N=CN=C32)[C@H](O)[C@@H]1O
- a tRNAThr (MNXM90883; metacycM:THR-tRNAs), C28H34N11O21P3*, charge -3, SMILES [*]OP(=O)([O-])OC[C@H]1O[C@@H](N2C=CC(N)=NC2=O)[C@H](O)[C@@H]1OP(=O)([O-])OC[C@H]1O[C@@H](N2C=CC(N)=NC2=O)[C@H](O)[C@@H]1OP(=O)([O-])OC[C@H]1O[C@@H](N2C=NC3=C(N)N=CN=C32)[C@H](O)[C@@H]1O
- a tRNAVal (MNXM90885; metacycM:VAL-tRNAs), C28H34N11O21P3*, charge -3, SMILES [*]OP(=O)([O-])OC[C@H]1O[C@@H](N2C=CC(N)=NC2=O)[C@H](O)[C@@H]1OP(=O)([O-])OC[C@H]1O[C@@H](N2C=CC(N)=NC2=O)[C@H](O)[C@@H]1OP(=O)([O-])OC[C@H]1O[C@@H](N2C=NC3=C(N)N=CN=C32)[C@H](O)[C@@H]1O
- a tRNAglu (MNXM90886; metacycM:GLT-tRNAs), C28H34N11O21P3*, charge -3, SMILES [*]OP(=O)([O-])OC[C@H]1O[C@@H](N2C=CC(N)=NC2=O)[C@H](O)[C@@H]1OP(=O)([O-])OC[C@H]1O[C@@H](N2C=CC(N)=NC2=O)[C@H](O)[C@@H]1OP(=O)([O-])OC[C@H]1O[C@@H](N2C=NC3=C(N)N=CN=C32)[C@H](O)[C@@H]1O
- a tRNAser (MNXM91028; metacycM:SER-tRNAs), C28H34N11O21P3*, charge -3, SMILES [*]OP(=O)([O-])OC[C@H]1O[C@@H](N2C=CC(N)=NC2=O)[C@H](O)[C@@H]1OP(=O)([O-])OC[C@H]1O[C@@H](N2C=CC(N)=NC2=O)[C@H](O)[C@@H]1OP(=O)([O-])OC[C@H]1O[C@@H](N2C=NC3=C(N)N=CN=C32)[C@H](O)[C@@H]1O
- BIOMASS (BIOMASS; mnx:BIOMASS)
- 1,2-diacyl-3-O-(beta-D-glucopyranosyl-(1->6)-O-beta-D-glucopyranosyl)-sn-glycerol (MNXM1091754; biggM:3g12dgr_MRSA)
- Lipoteichoic acid (MNXM1092216; biggM:LTA_MRSA)
- Peptidoglycan bound wall teichoic acid (MNXM1092476; biggM:WTA40rPG)
- Peptidoglycan bound wall teichoic acid (alanine charged) (MNXM1092479; biggM:WTA40raPG)
- Peptidoglycan bound wall teichoic acid (N-acetyl-glucosamine charged) (MNXM1092480; biggM:WTA40rgPG)
- Cardiolipin (MRSA) (MNXM1092718; biggM:clpn_MRSA)
- 1,2-diacyl-sn-glycerol 3-phosphate (MRSA) (MNXM1092762; biggM:dag_MRSA)
- L-1-phosphatidyl-sn-glycerol (MRSA) (MNXM1093948; biggM:pg_MRSA)
- 2-O-D-alanyl-1-O-phosphatidylglycerolysine (MNXM1093952; biggM:pglys_MRSA)
- UDP-N-acetyl-alpha-D-muramoyl-L-alanyl-gamma-D-glutamyl-L-lysine (MNXM1094340; biggM:uamagl)
- UDP-N-acetyl-alpha-D-muramoyl-L-alanyl-gamma-D-glutamyl-L-lysyl-D-alanyl-D-alanine (MNXM1094341; biggM:uamaglaa)
- NADH (MNXM10; chebi:57945), C21H27N7O14P2, charge -2, SMILES NC(=O)C1=CN([C@@H]2O[C@H](COP(=O)([O-])OP(=O)([O-])OC[C@H]3O[C@@H](N4C=NC5=C4N=CN=C5N)[C@H](O)[C@@H]3O)[C@@H](O)[C@H]2O)C=CC1
- UDP-N-acetyl-alpha-D-mannosamine (MNXM1101258; chebi:68623), C17H25N3O17P2, charge -2, SMILES CC(=O)N[C@@H]1[C@@H](OP(=O)([O-])OP(=O)([O-])OC[C@H]2O[C@@H](N3C=CC(=O)NC3=O)[C@H](O)[C@@H]2O)O[C@H](CO)[C@@H](O)[C@@H]1O
- GMP (MNXM1101285; chebi:58115), C10H12N5O8P, charge -2, SMILES NC1=NC2=C(N=CN2[C@@H]2O[C@H](COP(=O)([O-])[O-])[C@@H](O)[C@H]2O)C(=O)N1
- UTP (MNXM1101474; chebi:46398), C9H11N2O15P3, charge -4, SMILES O=C1C=CN([C@@H]2O[C@H](COP(=O)([O-])OP(=O)([O-])OP(=O)([O-])[O-])[C@@H](O)[C@H]2O)C(=O)N1
- IMP (MNXM1101868; chebi:58053), C10H11N4O8P, charge -2, SMILES O=C1NC=NC2=C1N=CN2[C@@H]1O[C@H](COP(=O)([O-])[O-])[C@@H](O)[C@H]1O
- UDP (MNXM1102128; chebi:58223), C9H11N2O12P2, charge -3, SMILES O=C1C=CN([C@@H]2O[C@H](COP(=O)([O-])OP(=O)([O-])[O-])[C@@H](O)[C@H]2O)C(=O)N1
- CDP (MNXM1102191; chebi:58069), C9H12N3O11P2, charge -3, SMILES NC1=NC(=O)N([C@@H]2O[C@H](COP(=O)([O-])OP(=O)([O-])[O-])[C@@H](O)[C@H]2O)C=C1
- (6R)-10-formyltetrahydrofolate (MNXM1102376; chebi:195366), C20H21N7O7, charge -2, SMILES NC1=NC2=C(N[C@@H](CN(C=O)C3=CC=C(C(=O)N[C@@H](CCC(=O)[O-])C(=O)[O-])C=C3)CN2)C(=O)N1
- GDP (MNXM1103285; chebi:58189), C10H12N5O11P2, charge -3, SMILES NC1=NC2=C(N=CN2[C@@H]2O[C@H](COP(=O)([O-])OP(=O)([O-])[O-])[C@@H](O)[C@H]2O)C(=O)N1
- CMP (MNXM1103302; chebi:60377), C9H12N3O8P, charge -2, SMILES NC1=NC(=O)N([C@@H]2O[C@H](COP(=O)([O-])[O-])[C@@H](O)[C@H]2O)C=C1
- 5-amino-1-(5-phospho-beta-D-ribosyl)imidazole-4-carboxamide (MNXM1103365; chebi:58475), C9H13N4O8P, charge -2, SMILES NC(=O)C1=C(N)N([C@@H]2O[C@H](COP(=O)([O-])[O-])[C@@H](O)[C@H]2O)C=N1
- GTP (MNXM1103553; chebi:37565), C10H12N5O14P3, charge -4, SMILES NC1=NC2=C(N=CN2[C@@H]2O[C@H](COP(=O)([O-])OP(=O)([O-])OP(=O)([O-])[O-])[C@@H](O)[C@H]2O)C(=O)N1
- CTP (MNXM1103718; chebi:37563), C9H12N3O14P3, charge -4, SMILES NC1=NC(=O)N([C@@H]2O[C@H](COP(=O)([O-])OP(=O)([O-])OP(=O)([O-])[O-])[C@@H](O)[C@H]2O)C=C1
- acetyl-CoA (MNXM1104266; chebi:57288), C23H34N7O17P3S, charge -4, SMILES CC(=O)SCCNC(=O)CCNC(=O)[C@H](O)C(C)(C)COP(=O)([O-])OP(=O)([O-])OC[C@H]1O[C@@H](N2C=NC3=C2N=CN=C3N)[C@H](O)[C@@H]1OP(=O)([O-])[O-]
- 5-phospho-alpha-D-ribose 1-diphosphate (MNXM1104453; chebi:58017), C5H8O14P3, charge -5, SMILES O=P([O-])([O-])OC[C@H]1O[C@H](OP(=O)([O-])OP(=O)([O-])[O-])[C@H](O)[C@@H]1O
- N(1)-(5-phospho-beta-D-ribosyl)glycinamide (MNXM1104522; chebi:143788), C7H14N2O8P, charge -1, SMILES [NH3+]CC(=O)N[C@@H]1O[C@H](COP(=O)([O-])[O-])[C@@H](O)[C@H]1O
- UDP-N-acetyl-alpha-D-glucosamine (MNXM1104529; chebi:57705), C17H25N3O17P2, charge -2, SMILES CC(=O)N[C@H]1[C@@H](OP(=O)([O-])OP(=O)([O-])OC[C@H]2O[C@@H](N3C=CC(=O)NC3=O)[C@H](O)[C@@H]2O)O[C@H](CO)[C@@H](O)[C@@H]1O
- ADP-beta-D-ribose (MNXM1104545; chebi:191409), C15H23N5O14P2, charge 0, SMILES NC1=C2N=CN([C@@H]3O[C@H](COP(=O)(O)OP(=O)(O)OC[C@H]4O[C@@H](O)[C@H](O)[C@@H]4O)[C@@H](O)[C@H]3O)C2=NC=N1
- (2S)-2-[5-amino-1-(5-phospho-beta-D-ribosyl)imidazole-4-carboxamido]succinate (MNXM1104647; chebi:58443), C13H15N4O12P, charge -4, SMILES NC1=C(C(=O)N[C@@H](CC(=O)[O-])C(=O)[O-])N=CN1[C@@H]1O[C@H](COP(=O)([O-])[O-])[C@@H](O)[C@H]1O
- succinyl-CoA (MNXM1104774; chebi:57292), C25H35N7O19P3S, charge -5, SMILES CC(C)(COP(=O)([O-])OP(=O)([O-])OC[C@H]1O[C@@H](N2C=NC3=C2N=CN=C3N)[C@H](O)[C@@H]1OP(=O)([O-])[O-])[C@@H](O)C(=O)NCCC(=O)NCCSC(=O)CCC(=O)[O-]
- UMP (MNXM1104823; chebi:57865), C9H11N2O9P, charge -2, SMILES O=C1C=CN([C@@H]2O[C@H](COP(=O)([O-])[O-])[C@@H](O)[C@H]2O)C(=O)N1
- 5-amino-1-(5-phospho-beta-D-ribosyl)imidazole (MNXM1105983; chebi:137981), C8H13N3O7P, charge -1, SMILES NC1=C[NH+]=CN1[C@@H]1O[C@H](COP(=O)([O-])[O-])[C@@H](O)[C@H]1O
- malonyl-CoA (MNXM1106093; chebi:57384), C24H33N7O19P3S, charge -5, SMILES CC(C)(COP(=O)([O-])OP(=O)([O-])OC[C@H]1O[C@@H](N2C=NC3=C2N=CN=C3N)[C@H](O)[C@@H]1OP(=O)([O-])[O-])[C@@H](O)C(=O)NCCC(=O)NCCSC(=O)CC(=O)[O-]
- UDP-N-acetyl-alpha-D-muramate (MNXM1107410; chebi:70757), C20H28N3O19P2, charge -3, SMILES CC(=O)N[C@H]1[C@@H](OP(=O)([O-])OP(=O)([O-])OC[C@H]2O[C@@H](N3C=CC(=O)NC3=O)[C@H](O)[C@@H]2O)O[C@H](CO)[C@@H](O)[C@@H]1O[C@H](C)C(=O)[O-]
- [2Fe-2S](2+) (MNXM1107419; chebi:33737), Fe2S2, charge 2, SMILES S1[Fe+]S[Fe+]1
- Fe(II)-heme o (MNXM1107744; chebi:60530), C49H56FeN4O5, charge -2, SMILES C=CC1=C(C)C2=[N+]3C1=CC1=C(C)C(CCC(=O)[O-])=C4C=C5C(CCC(=O)[O-])=C(C)C6=[N+]5[Fe-2]3(N3C(=C6)C(C)=C([C@@H](O)CC/C=C(\C)CC/C=C(\C)CCC=C(C)C)C3=C2)N14
- beta-D-fructose 6-phosphate (MNXM1107898; chebi:57634), C6H11O9P, charge -2, SMILES O=P([O-])([O-])OC[C@H]1O[C@](O)(CO)[C@@H](O)[C@@H]1O
- putrescine (MNXM118; chebi:326268), C4H14N2, charge 2, SMILES [NH3+]CCCC[NH3+]
- menaquinone-7 (MNXM12236; chebi:44245), C46H64O2, charge 0, SMILES CC(C)=CCC/C(C)=C/CC/C(C)=C/CC/C(C)=C/CC/C(C)=C/CC/C(C)=C/CC/C(C)=C/CC1=C(C)C(=O)C2=CC=CC=C2C1=O
- (6S)-5-methyl-5,6,7,8-tetrahydrofolate (MNXM1363963; chebi:18608), C20H23N7O6, charge -2, SMILES CN1C2=C(N=C(N)NC2=O)NC[C@@H]1CNC1=CC=C(C(=O)N[C@@H](CCC(=O)[O-])C(=O)[O-])C=C1
- 5-phospho-beta-D-ribosylamine (MNXM1363982; chebi:58681), C5H11NO7P, charge -1, SMILES [NH3+][C@@H]1O[C@H](COP(=O)([O-])[O-])[C@@H](O)[C@H]1O
- UDP-alpha-D-glucose (MNXM1364019; chebi:58885), C15H22N2O17P2, charge -2, SMILES O=C1C=CN([C@@H]2O[C@H](COP(=O)([O-])OP(=O)([O-])O[C@H]3O[C@H](CO)[C@@H](O)[C@H](O)[C@H]3O)[C@@H](O)[C@H]2O)C(=O)N1
- D-glucose 6-phosphate (MNXM1364111; chebi:61548), C6H11O9P, charge -2, SMILES O=P([O-])([O-])OC[C@H]1OC(O)[C@H](O)[C@@H](O)[C@@H]1O
- FMN (MNXM1364147; chebi:17621), C17H21N4O9P, charge 0, SMILES CC1=C(C)C=C2C(=C1)N=C1C(=O)NC(=O)N=C1N2C[C@H](O)[C@H](O)[C@H](O)COP(=O)(O)O
- FAD (MNXM1364149; chebi:57692), C27H33N9O15P2, charge 0, SMILES CC1=CC2=C(C=C1C)N(C[C@H](O)[C@H](O)[C@H](O)COP(=O)(O)OP(=O)(O)OC[C@H]1O[C@@H](N3C=NC4=C3N=CN=C4N)[C@H](O)[C@@H]1O)C1=NC(=O)NC(=O)C1=N2
- beta-D-fructose 1,6-bisphosphate (MNXM1364229; chebi:32966), C6H10O12P2, charge -4, SMILES O=P([O-])([O-])OC[C@H]1O[C@](O)(COP(=O)([O-])[O-])[C@@H](O)[C@@H]1O
- Fe(2+) (MNXM1370983; chebi:29033), Fe, charge 2, SMILES [Fe+2]
- Fe(3+) (MNXM1370984; chebi:29034), Fe, charge 3, SMILES [Fe+3]
- Lipoate (protein bound) (MNXM147499; biggM:lipopb)
- dTDP (MNXM152; chebi:58369), C10H13N2O11P2, charge -3, SMILES CC1=CN([C@H]2C[C@H](O)[C@@H](COP(=O)([O-])OP(=O)([O-])[O-])O2)C(=O)NC1=O
- dIMP (MNXM1922; chebi:61194), C10H11N4O7P, charge -2, SMILES O=C1NC=NC2=C1N=CN2[C@H]1C[C@H](O)[C@@H](COP(=O)([O-])[O-])O1
- dIDP (MNXM2174; chebi:62286), C10H11N4O10P2, charge -3, SMILES O=C1NC=NC2=C1N=CN2[C@H]1C[C@H](O)[C@@H](COP(=O)([O-])OP(=O)([O-])[O-])O1
- Mn(2+) (MNXM2255; chebi:29035), Mn, charge 2, SMILES [Mn+2]
- heme b (MNXM249; chebi:60344), C34H30FeN4O4, charge -2, SMILES C=CC1=C(C)C2=CC3=C(C=C)C(C)=C4C=C5C(C)=C(CCC(=O)[O-])C6=[N+]5[Fe-2]5(N7C(=CC1=[N+]25)C(C)=C(CCC(=O)[O-])C7=C6)N43
- thiamine diphosphate (MNXM256; chebi:58937), C12H16N4O7P2S, charge -2, SMILES CC1=NC(N)=C(C[N+]2=CSC(CCOP(=O)([O-])OP(=O)([O-])[O-])=C2C)C=N1
- D-erythrose 4-phosphate (MNXM258; chebi:16897), C4H7O7P, charge -2, SMILES O=C[C@H](O)[C@H](O)COP(=O)([O-])[O-]
- dCMP (MNXM266; chebi:57566), C9H12N3O7P, charge -2, SMILES NC1=NC(=O)N([C@H]2C[C@H](O)[C@@H](COP(=O)([O-])[O-])O2)C=C1
- riboflavin (MNXM270; chebi:57986), C17H19N4O6, charge -1, SMILES CC1=C(C)C=C2C(=C1)N=C1C(=O)[N-]C(=O)N=C1N2C[C@H](O)[C@H](O)[C@H](O)CO
- Na(+) (MNXM27; chebi:29101), Na, charge 1, SMILES [Na+]
- dATP (MNXM286; chebi:61404), C10H12N5O12P3, charge -4, SMILES NC1=NC=NC2=C1N=CN2[C@H]1C[C@H](O)[C@@H](COP(=O)([O-])OP(=O)([O-])OP(=O)([O-])[O-])O1
- biotin (MNXM304; chebi:57586), C10H15N2O3S, charge -1, SMILES O=C([O-])CCCC[C@@H]1SC[C@@H]2NC(=O)N[C@@H]21
- chorismate (MNXM337; chebi:29748), C10H8O6, charge -2, SMILES C=C(O[C@@H]1C=C(C(=O)[O-])C=C[C@H]1O)C(=O)[O-]
- dGTP (MNXM344; chebi:61429), C10H12N5O13P3, charge -4, SMILES NC1=NC2=C(N=CN2[C@H]2C[C@H](O)[C@@H](COP(=O)([O-])OP(=O)([O-])OP(=O)([O-])[O-])O2)C(=O)N1
- dCTP (MNXM360; chebi:61481), C9H12N3O13P3, charge -4, SMILES NC1=NC(=O)N([C@H]2C[C@H](O)[C@@H](COP(=O)([O-])OP(=O)([O-])OP(=O)([O-])[O-])O2)C=C1
- dTTP (MNXM394; chebi:37568), C10H13N2O14P3, charge -4, SMILES CC1=CN([C@H]2C[C@H](O)[C@@H](COP(=O)([O-])OP(=O)([O-])OP(=O)([O-])[O-])O2)C(=O)NC1=O
- ATP (MNXM3; chebi:30616), C10H12N5O13P3, charge -4, SMILES NC1=NC=NC2=C1N=CN2[C@@H]1O[C@H](COP(=O)([O-])OP(=O)([O-])OP(=O)([O-])[O-])[C@@H](O)[C@H]1O
- ADP (MNXM40333; chebi:456216), C10H12N5O10P2, charge -3, SMILES NC1=NC=NC2=C1N=CN2[C@@H]1O[C@H](COP(=O)([O-])OP(=O)([O-])[O-])[C@@H](O)[C@H]1O
- dCDP (MNXM411; chebi:58593), C9H12N3O10P2, charge -3, SMILES NC1=NC(=O)N([C@H]2C[C@H](O)[C@@H](COP(=O)([O-])OP(=O)([O-])[O-])O2)C=C1
- dAMP (MNXM432; chebi:58245), C10H12N5O6P, charge -2, SMILES NC1=NC=NC2=C1N=CN2[C@H]1C[C@H](O)[C@@H](COP(=O)([O-])[O-])O1
- dGDP (MNXM436; chebi:58595), C10H12N5O10P2, charge -3, SMILES NC1=NC2=C(N=CN2[C@H]2C[C@H](O)[C@@H](COP(=O)([O-])OP(=O)([O-])[O-])O2)C(=O)N1
- D-sedoheptulose 1,7-bisphosphate (MNXM507505; chebi:58335), C7H12O13P2, charge -4, SMILES O=C(COP(=O)([O-])[O-])[C@@H](O)[C@H](O)[C@H](O)[C@H](O)COP(=O)([O-])[O-]
- sulfate (MNXM58; chebi:16189), O4S, charge -2, SMILES O=S(=O)([O-])[O-]
- NADP(+) (MNXM5; chebi:58349), C21H25N7O17P3, charge -3, SMILES NC(=O)C1=CC=C[N+]([C@@H]2O[C@H](COP(=O)([O-])OP(=O)([O-])OC[C@H]3O[C@@H](N4C=NC5=C4N=CN=C5N)[C@H](OP(=O)([O-])[O-])[C@@H]3O)[C@@H](O)[C@H]2O)=C1
- Mg(2+) (MNXM653; chebi:18420), Mg, charge 2, SMILES [Mg+2]
- molybdate (MNXM726092; chebi:36264), MoO4, charge -2, SMILES O=[Mo](=O)([O-])[O-]
- CoA (MNXM727276; chebi:57287), C21H32N7O16P3S, charge -4, SMILES CC(C)(COP(=O)([O-])OP(=O)([O-])OC[C@H]1O[C@@H](N2C=NC3=C2N=CN=C3N)[C@H](O)[C@@H]1OP(=O)([O-])[O-])[C@@H](O)C(=O)NCCC(=O)NCCS
- 4a,5-dihydroriboflavin (MNXM727501; chebi:8798), C17H22N4O6, charge 0, SMILES CC1=C(C)C=C2C(=C1)NC1C(=O)NC(=O)N=C1N2C[C@H](O)[C@H](O)[C@H](O)CO
- AMP (MNXM728294; chebi:456215), C10H12N5O7P, charge -2, SMILES NC1=NC=NC2=C1N=CN2[C@@H]1O[C@H](COP(=O)([O-])[O-])[C@@H](O)[C@H]1O
- Zn(2+) (MNXM729215; chebi:29105), Zn, charge 2, SMILES [Zn+2]
- NH4(+) (MNXM729302; chebi:28938), H4N, charge 1, SMILES [H][N+]([H])([H])[H]
- L-Cysteinyl-tRNA(Cys) (MNXM729658; biggM:cystrna), C13H17N6O4S*, charge 0, SMILES [*]CC1OC(N2C=NC3=C2N=CN=C3N)C(OC(=O)C(N)CS)C1O
- thiamine (MNXM730135; chebi:18385), C12H17N4OS, charge 1, SMILES CC1=NC=C(C[N+]2=CSC(CCO)=C2C)C(N)=N1
- L-Aspartyl-tRNA(Asp) (MNXM730163; biggM:asptrna), C14H17N6O6*, charge 0, SMILES [*]CC1OC(N2C=NC3=C2N=CN=C3N)C(OC(=O)C([NH3+])CC(=O)[O-])C1O
- L-Glutamyl-tRNA(Glu) (MNXM731032; biggM:glutrna), C15H19N6O6*, charge 0, SMILES [*]CC1OC(N2C=NC3=C2N=CN=C3N)C(OC(=O)C([NH3+])CCC(=O)[O-])C1O
- [4Fe-4S](2+) cluster (MNXM732007; chebi:33722), H4Fe4S4, charge 2, SMILES [H]S12[Fe]3S4([H])[Fe]1S1([H])[Fe+]2S3([H])[Fe+]41
- UDP-N-acetyl-alpha-D-muramoyl-L-alanine (MNXM732162; chebi:83898), C23H33N4O20P2, charge -3, SMILES CC(=O)N[C@H]1[C@@H](OP(=O)([O-])OP(=O)([O-])OC[C@H]2O[C@@H](N3C=CC(=O)NC3=O)[C@H](O)[C@@H]2O)O[C@H](CO)[C@@H](O)[C@@H]1O[C@H](C)C(=O)N[C@@H](C)C(=O)[O-]
- L-Prolyl-tRNA(Pro) (MNXM732982; biggM:protrna), C15H20N6O4*, charge 1, SMILES [*]CC1OC(N2C=NC3=C2N=CN=C3N)C(OC(=O)C2CCC[NH2+]2)C1O
- Undecaprenyl phosphate (MNXM733031; biggM:udcpp), C55H90O4P, charge -1, SMILES CC(C)=CCCC(C)=CCCC(C)=CCCC(C)=CCCC(C)=CCCC(C)=CCCC(C)=CCCC(C)=CCCC(C)=CCCC(C)=CCCC(C)=CCOP(=O)([O-])O
- D-sedoheptulose 7-phosphate (MNXM733314; chebi:57483), C7H13O10P, charge -2, SMILES O=C(CO)[C@@H](O)[C@H](O)[C@H](O)[C@H](O)COP(=O)([O-])[O-]
- dADP (MNXM735047; chebi:57667), C10H12N5O9P2, charge -3, SMILES NC1=NC=NC2=C1N=CN2[C@H]1C[C@H](O)[C@@H](COP(=O)([O-])OP(=O)([O-])[O-])O1
- chloride (MNXM735978; chebi:17996), Cl, charge -1, SMILES [Cl-]
- dGMP (MNXM736654; chebi:57673), C10H12N5O7P, charge -2, SMILES NC1=NC2=C(N=CN2[C@H]2C[C@H](O)[C@@H](COP(=O)([O-])[O-])O2)C(=O)N1
- NADPH (MNXM738702; chebi:57783), C21H26N7O17P3, charge -4, SMILES NC(=O)C1=CN([C@@H]2O[C@H](COP(=O)([O-])OP(=O)([O-])OC[C@H]3O[C@@H](N4C=NC5=C4N=CN=C5N)[C@H](OP(=O)([O-])[O-])[C@@H]3O)[C@@H](O)[C@H]2O)C=CC1
- L-Leucyl-tRNA(Leu) (MNXM739505; biggM:leutrna), C16H24N6O4*, charge 1, SMILES [*]CC1OC(N2C=NC3=C2N=CN=C3N)C(OC(=O)C([NH3+])CC(C)C)C1O
- CDP-glycerol (MNXM740148; chebi:58311), C12H19N3O13P2, charge -2, SMILES NC1=NC(=O)N([C@@H]2O[C@H](COP(=O)([O-])OP(=O)([O-])OC[C@H](O)CO)[C@@H](O)[C@H]2O)C=C1
- L-Asparaginyl-tRNA(Asn) (MNXM741177; biggM:asntrna), C14H19N7O5*, charge 1, SMILES [*]CC1OC(N2C=NC3=C2N=CN=C3N)C(OC(=O)C([NH3+])CC(N)=O)C1O
- Glycyl-tRNA(Gly) (MNXM741182; biggM:glytrna), C12H15N6O4*, charge 0, SMILES [*]CC1OC(N2C=NC3=C2N=CN=C3N)C(OC(=O)CN)C1O
- L-Phenylalanyl-tRNA(Phe) (MNXM741195; biggM:phetrna), C19H21N6O4*, charge 0, SMILES [*]CC1OC(N2C=NC3=C2N=CN=C3N)C(OC(=O)C(N)CC2=CC=CC=C2)C1O
- L-Tryptophanyl-tRNA(Trp) (MNXM741200; biggM:trptrna), C21H22N7O4*, charge 0, SMILES [*]CC1OC(N2C=NC3=C2N=CN=C3N)C(OC(=O)C(N)CC2=CNC3=C2C=CC=C3)C1O
- L-Glutaminyl-tRNA(Gln) (MNXM741205; biggM:glntrna), C15H21N7O5*, charge 1, SMILES [*]CC1OC(N2C=NC3=C2N=CN=C3N)C(OC(=O)C([NH3+])CCC(N)=O)C1O
- L-Alanyl-tRNA(Ala) (MNXM741209; biggM:alatrna), C13H18N6O4*, charge 1, SMILES [*]CC1OC(N2C=NC3=C2N=CN=C3N)C(OC(=O)C(C)[NH3+])C1O
- L-Tyrosyl-tRNA(Tyr) (MNXM741214; biggM:tyrtrna), C19H21N6O5*, charge 0, SMILES [*]CC1OC(N2C=NC3=C2N=CN=C3N)C(OC(=O)C(N)CC2=CC=C(O)C=C2)C1O
- L-Histidyl-tRNA(His) (MNXM741219; biggM:histrna), C16H19N8O4*, charge 0, SMILES [*]CC1OC(N2C=NC3=C2N=CN=C3N)C(OC(=O)C(N)CC2=CN=CN2)C1O
- L-Isoleucyl-tRNA(Ile) (MNXM741224; biggM:iletrna), C16H24N6O4*, charge 1, SMILES [*]CC1OC(N2C=NC3=C2N=CN=C3N)C(OC(=O)C([NH3+])C(C)CC)C1O
- L-Arginyl-tRNA(Arg) (MNXM741229; biggM:argtrna), C16H26N9O4*, charge 2, SMILES [*]CC1OC(N2C=NC3=C2N=CN=C3N)C(OC(=O)C([NH3+])CCCNC(N)=[NH2+])C1O
- L-Threonyl-tRNA(Thr) (MNXM741234; biggM:thrtrna), C14H19N6O5*, charge 0, SMILES [*]CC1OC(N2C=NC3=C2N=CN=C3N)C(OC(=O)C(N)C(C)O)C1O
- L-Lysine-tRNA (Lys) (MNXM741241; biggM:lystrna), C16H26N7O4*, charge 2, SMILES [*]CC1OC(N2C=NC3=C2N=CN=C3N)C(OC(=O)C([NH3+])CCCC[NH3+])C1O
- L-Valyl-tRNA(Val) (MNXM741266; biggM:valtrna), C15H22N6O4*, charge 1, SMILES [*]CC1OC(N2C=NC3=C2N=CN=C3N)C(OC(=O)C([NH3+])C(C)C)C1O
- L-Methionyl-tRNA (Met) (MNXM741322; biggM:mettrna), C15H22N6O4S*, charge 1, SMILES [*]CC1OC(N2C=NC3=C2N=CN=C3N)C(OC(=O)C([NH3+])CCSC)C1O
- L-Seryl-tRNA(Ser) (MNXM741350; biggM:sertrna), C13H17N6O5*, charge 0, SMILES [*]CC1OC(N2C=NC3=C2N=CN=C3N)C(OC(=O)C(N)CO)C1O
- UDP-N-acetyl-alpha-D-muramoyl-L-alanyl-D-glutamate (MNXM741611; chebi:83900), C28H39N5O23P2, charge -4, SMILES CC(=O)N[C@H]1[C@@H](OP(=O)([O-])OP(=O)([O-])OC[C@H]2O[C@@H](N3C=CC(=O)NC3=O)[C@H](O)[C@@H]2O)O[C@H](CO)[C@@H](O)[C@@H]1O[C@H](C)C(=O)N[C@@H](C)C(=O)N[C@H](CCC(=O)[O-])C(=O)[O-]
- NAD(+) (MNXM8; chebi:57540), C21H26N7O14P2, charge -1, SMILES NC(=O)C1=CC=C[N+]([C@@H]2O[C@H](COP(=O)([O-])OP(=O)([O-])OC[C@H]3O[C@@H](N4C=NC5=C4N=CN=C5N)[C@H](O)[C@@H]3O)[C@@H](O)[C@H]2O)=C1
- K(+) (MNXM95; chebi:29103), K, charge 1, SMILES [K+]

The same reaction in each source database:
- BiGG BIOMASS_WT_lumped (BIOMASS WT lumped): 0.423632460532057 TRNA(Ala) [cytosol] + 0.0918089359638714 TRNA(Arg) [cytosol] + 0.197581628673794 TRNA Asn  C10H17O10PR2 [cytosol] + 0.218521086057564 TRNA(Asp) [cytosol] + 0.0209808370736605 TRNA(Cys) [cytosol] + 0.362953770782288 TRNA (Glu) [cytosol] + 0.489884461815628 TRNA(Gly) [cytosol] + 0.0602470691980932 TRNA(His) [cytosol] + 0.265788828846867 TRNA(Ile) [cytosol] + 0.296137663627832 TRNA(Leu) [cytosol] + 0.233693369812558 TRNA(Lys) [cytosol] + 0.0760398364143866 TRNA(Met) [cytosol] + 0.114289649962229 TRNA(Phe) [cytosol] + 0.149974972042654 TRNA(Pro) [cytosol] + 0.255601998781001 TRNA(Ser) [cytosol] + 0.217278545237938 TRNA(Thr) [cytosol] + 0.0153399263561257 TRNA(Trp) [cytosol] + 0.0762944062187949 TRNA(Tyr) [cytosol] + 0.286922001834538 TRNA(Val) [cytosol] = BIOMASS [cytosol] + 0.000223 10-Formyltetrahydrofolate [cytosol] + 1.22133333333333e-06 (S)-2-[5-Amino-1-(5-phospho-D-ribosyl)imidazole-4-carboxamido]succinate [cytosol] + 2.5e-05 [2Fe-2S] iron-sulfur cluster [cytosol] + 0.000248 [4Fe-4S] iron-sulfur cluster [cytosol] + 0.000223 5-Methyltetrahydrofolate [cytosol] + 0.000251158 Acetyl-CoA [cytosol] + 0.00326733653519446 ADP C10H12N5O10P2 [cytosol] + 0.000118894666666667 ADPribose C15H21N5O14P2 [cytosol] + 4.07473333333333e-05 5-Amino-1-(5-Phospho-D-ribosyl)imidazole-4-carboxamide [cytosol] + 4.28646666666667e-05 5-amino-1-(5-phospho-D-ribosyl)imidazole [cytosol] + 0.423632460532057 L-Alanyl-tRNA(Ala) [cytosol] + 0.000911653304681671 AMP C10H12N5O7P [cytosol] + 0.0918089359638714 L-Arginyl-tRNA(Arg) [cytosol] + 0.197581628673794 L-Asparaginyl-tRNA(Asn) [cytosol] + 0.218521086057564 L-Aspartyl-tRNA(Asp) [cytosol] + 0.145790969008564 ATP C10H12N5O13P3 [cytosol] + 2e-06 Biotin [cytosol] + 0.000832021974702629 CDP C9H12N3O11P2 [cytosol] + 0.000223 Chorismate [cytosol] + 0.004952 Chloride [cytosol] + 0.000600864756467935 CMP C9H12N3O8P [cytosol] + 0.000221609784860776 Coenzyme A [cytosol] + 0.066756388073929 CTP C9H12N3O14P3 [cytosol] + 0.0209808370736605 L-Cysteinyl-tRNA(Cys) [cytosol] + 1.20343333333333e-05 DADP C10H12N5O9P2 [cytosol] + 4.61533333333333e-06 DAMP C10H12N5O6P [cytosol] + 0.0322157042402594 DATP C10H12N5O12P3 [cytosol] + 1.35283333333333e-05 DCDP C9H12N3O10P2 [cytosol] + 1.673e-06 DCMP C9H12N3O7P [cytosol] + 0.0172721560415041 DCTP C9H12N3O13P3 [cytosol] + 0.000109048 DGDP C10H12N5O10P2 [cytosol] + 1e-06 DGMP C10H12N5O7P [cytosol] + 0.0149650961239284 DGTP C10H12N5O13P3 [cytosol] + 4.23666666666667e-06 DIDP; 2'-deoxyinosine-5'-diphosphate(3-) [cytosol] + 7.46e-07 DIMP C10H12N4O7P [cytosol] + 8.7751e-05 DTDP C10H13N2O11P2 [cytosol] + 0.0342907422630927 DTTP C10H13N2O14P3 [cytosol] + 1.9085e-05 D-Erythrose 4-phosphate [cytosol] + 0.0107578645424233 D-Fructose 6-phosphate [cytosol] + 4.36053333333333e-05 Flavin adenine dinucleotide oxidized [cytosol] + 0.00302503809888867 D-Fructose 1,6-bisphosphate [cytosol] + 0.006388 Fe2+ mitochondria [cytosol] + 0.007428 Iron (Fe3+) [cytosol] + 1.53733333333333e-05 FMN C17H19N4O9P [cytosol] + 0.00656510781868268 D-Glucose 6-phosphate [cytosol] + 1.01913333333333e-05 N1-(5-Phospho-D-ribosyl)glycinamide [cytosol] + 0.000140997483565739 GDP C10H12N5O11P2 [cytosol] + 0.126949548237883 L-Glutaminyl-tRNA(Gln) [cytosol] + 0.236004222544405 L-Glutamyl-tRNA(Glu) [cytosol] + 0.489884461815628 Glycyl-tRNA(Gly) [cytosol] + 1e-06 GMP C10H12N5O8P [cytosol] + 0.0717413508690766 GTP C10H12N5O14P3 [cytosol] + 0.000223 Heme O C49H56FeN4O5 [cytosol] + 0.0602470691980932 L-Histidyl-tRNA(His) [cytosol] + 0.265788828846867 L-Isoleucyl-tRNA(Ile) [cytosol] + 0.00082713918858427 IMP C10H11N4O8P [cytosol] + 0.18569 Potassium [cytosol] + 0.296137663627832 L-Leucyl-tRNA(Leu) [cytosol] + 3e-06 Lipoate (protein bound) [cytosol] + 0.233693369812558 L-Lysine-tRNA (Lys) [cytosol] + 0.000143479333333333 Malonyl CoA C24H33N7O19P3S [cytosol] + 0.0760398364143866 L-Methionyl-tRNA (Met) [cytosol] + 0.008253 Magnesium [cytosol] + 0.000658 Manganese [cytosol] + 7e-06 Molybdate [cytosol] + 1.9895 Sodium [cytosol] + 1.09973333333333e-05 Nicotinamide adenine dinucleotide [cytosol] + 1.83333333333333e-07 Nicotinamide adenine dinucleotide - reduced [cytosol] + 3.29583333333333e-05 Nicotinamide adenine dinucleotide phosphate [cytosol] + 4.0375e-05 Nicotinamide adenine dinucleotide phosphate - reduced [cytosol] + 0.012379 Ammonium [cytosol] + 0.000223 Protoheme C34H30FeN4O4 [cytosol] + 0.114289649962229 L-Phenylalanyl-tRNA(Phe) [cytosol] + 2.39666666666667e-07 5-Phospho-beta-D-ribosylamine [cytosol] + 0.149974972042654 L-Prolyl-tRNA(Pro) [cytosol] + 0.000192739333333333 5-Phospho-alpha-D-ribose 1-diphosphate [cytosol] + 0.03327 Putrescine [cytosol] + 1.6527e-05 Reduced riboflavin [cytosol] + 0.000223 Riboflavin C17H20N4O6 [cytosol] + 0.000204374 Sedoheptulose 1,7-bisphosphate [cytosol] + 4.1923e-05 Sedoheptulose 7-phosphate [cytosol] + 0.255601998781001 L-Seryl-tRNA(Ser) [cytosol] + 0.004126 Sulfate [cytosol] + 5.23233333333333e-06 Succinyl-CoA [cytosol] + 0.000223 Thiamin [cytosol] + 0.000223 Thiamine diphosphate [cytosol] + 0.217278545237938 L-Threonyl-tRNA(Thr) [cytosol] + 0.0153399263561257 L-Tryptophanyl-tRNA(Trp) [cytosol] + 0.0762944062187949 L-Tyrosyl-tRNA(Tyr) [cytosol] + 0.000386460666666667 UDP-N-acetyl-D-glucosamine [cytosol] + 1.23583333333333e-05 UDP-N-acetyl-D-mannosamine [cytosol] + 1.07153333333333e-05 UDP-N-acetylmuramoyl-L-alanine [cytosol] + 6.32866666666667e-06 UDP-N-acetylmuramoyl-L-alanyl-D-glutamate [cytosol] + 0.000181107333333333 UDP-N-acetylmuramate [cytosol] + 0.000231240333333333 Undecaprenyl phosphate [cytosol] + 0.000930858135601723 UDP C9H11N2O12P2 [cytosol] + 0.000177274 UDPglucose [cytosol] + 0.00249409889766259 UMP C9H11N2O9P [cytosol] + 0.118289050266337 UTP C9H11N2O15P3 [cytosol] + 0.286922001834538 L-Valyl-tRNA(Val) [cytosol] + 0.000324 Zinc [cytosol] + 0.000440383666666667 CDPglycerol C12H19N3O13P2 [cytosol] + 0.00493631043718319 Menaquinone 7 C46H64O2 [cytosol] + 0.00262322198280426 1,2-diacyl-3-O-(beta-D-glucopyranosyl-(1->6)-O-beta-D-glucopyranosyl)-sn-glycerol [cytosol] + 0.00114134054982119 Lipoteichoic acid [w] + 0.00874624310832839 Peptidoglycan bound wall teichoic acid [w] + 0.00831380373939899 Peptidoglycan bound wall teichoic acid (alanine charged) [w] + 0.00762327685818712 Peptidoglycan bound wall teichoic acid (N-acetyl-glucosamine charged) [w] + 0.00286984353246381 Cardiolipin (MRSA); bisphosphatidylglycerol [cytosol] + 0.0109370901007626 1,2-diacyl-sn-glycerol 3-phosphate (MRSA) [cytosol] + 0.0212090493892501 L-1-phosphatidyl-sn-glycerol (MRSA) [cytosol] + 0.00236326444528039 2-O-D-alanyl-1-O-phosphatidylglycerolysine [cytosol] + 7.73333333333333e-08 UDP-N-acetyl-alpha-D-muramoyl-L-alanyl-gamma-D-glutamyl-L-lysine [cytosol] + 1.3655e-05 UDP-N-acetyl-alpha-D-muramoyl-L-alanyl-gamma-D-glutamyl-L-lysyl-D-alanyl-D-alanine [cytosol]
